Caption: The regulatory function of immune checkpoints. (A) The role of CTLA-4 in the priming and activation of naïve T cells. The activation of T cells is driven by stimulatory signals of TCR/CD3 complex and CD28. CTLA-4 could competitively antagonize co-stimulatory signal of CD28-B7 pathway and subsequently inhibits the T cells activation. (B) PD-1/PD-L1 signaling pathway. PD-1/PD-L1 signaling pathway to counteract CD3- or CD28-mediated tyrosine phosphorylation by ITIM and ITSM. Besides, PD-1 could disturb T cell proliferation and survival by inhibiting PI3K-AKT and Ras-Raf-MEK-ERK pathway.Abbreviations: APC, antigen presentation cell; CTLA-4, cytotoxic T-lymphocyte–associated protein 4; ITIM, intracellular immunoreceptor tyrosine–based inhibition motif; ITSM, immunoreceptor tyrosine–based switch motif; MHC, major histocompatibility complex; PD-1, programmed cell death-1; TCR, T cell receptor.
Paper: Manipulating Gut Microbiota Composition to Enhance the Therapeutic Effect of Cancer Immunotherapy. Ming Yi, et al. Integr Cancer Ther. 2019;18:1534735419876351. PMC7242797, F1
Pathway figure: Regulatory function of immune checkpoints
